Curated chemical-gene interactions, Comparative Toxicogenomics Database
Organism: Homo sapiens

The compound results in increased activity of protein:
- KCNH2 (PMID 39395609)

Compound: danuglipron (MeSH C000731016)
